7-N-(2-oxoethyl)guanine
Bos taurus, Comparative Toxicogenomics Database, MeSH C032220

Effects on cell and tissue processes:
- [2-cyanoethylene oxide results in increased DNA modification] which results in increased abundance of 7-N-(2-oxoethyl)guanine, in Cell-Free System (PMID 32529823)
